EC 3.2.1.22: alpha-galactosidase (BRENDA) (part 3 of 19)
Reaction: Hydrolysis of terminal, non-reducing alpha-D-galactose residues in alpha-D-galactosides, including galactose oligosaccharides, galactomannans and galactolipids

Substrates and products:
- D-lactose, o-nitrophenyl beta-D-galactopyranoside, p-nitrophenyl alpha-D-glucopyranoside, p-nitrophenyl alpha-D-mannopyranoside, and p-nitrophenyl beta-D-galactopyranoside are no substrates; Aspergillus terreus [Falkoski 2006]
- D-sucrose, p-nitrophenyl alpha-D-glucopyranoside, p-nitrophenyl alpha-D-xylulopyranoside, p-nitrophenyl alpha-D-mannopyranoside, and p-nitrophenyl beta-D-galactopyranoside are no substrates; Glycine max [Falkoski 2006]
- activity is not enhanced on sucrose and beta-linked carbohydrates and fructooligosaccharides; Bifidobacterium adolescentis [Holt 2008]
- activity with soy molasses; Caldanaerobius polysaccharolyticus [King 2002]
- enzyme additionally catalyzes transglycosylation. It is able to synthesize a trisaccharide galactose-(alpha-1,4)-galactose(alpha-1,6)-glucose using melibiose as substrate. In presence of 4-nitrophenyl-alpha-D-galactopyranoside, enzyme catalyzes glycosyl transfer to various acceptors; Bifidobacterium breve, Bifidobacterium breve 203 [Zhao 2008]
- enzyme displays a retentive, double-displacement mechanism. No detectable activity on the 4-nitrophenyl alpha-D-glucopyranoside or 4-nitrophenyl alpha-D-mannopyranoside; Phanerodontia chrysosporium [Brumer III 1999b]
- enzyme with ceramide trihexosidase activity has no activity against 4-methylumbelliferyl alpha-galactoside and p-nitrophenyl alpha-galactoside; Homo sapiens [Mapes 1972]
- lactose, o-nitrophenyl beta-D-galactopyranoside, p-nitrophenyl alpha-D-xylulopyranoside, p-nitrophenyl alpha-D-mannopyranoside, and p-nitrophenyl beta-D-galactopyranoside are no substrates; Penicillium griseoroseum [Falkoski 2006]
- methylumbelliferyl alpha-galactosidase and ceramidetrihexoside alpha-galactosidase activity closely associated or identical; Homo sapiens [Mae Wan Ho 1973]
- no activity with 2-nitrophenyl alpha-D-glucopyranoside, 4-nitrophenyl beta-D-glucuronide, guar gum, and locust bean gum; Diehliomyces microsporus [Yang 2015]
- no detectable activity towards guar gum; Rhizopus sp., Rhizopus sp. F78 [Cao 2007]
- no detectable activity towards methyl-alpha-D-galactopyranoside, locust bean gum, guar gum, and alpha-D-Gal-(1,4)-D-Gal; Geobacillus stearothermophilus, Geobacillus stearothermophilus NCIM-5146 [Gote 2006]
- no detectable enzymatic activity on xylo-, fuco-, manno-, or glucopyranosides; Thermotoga maritima, Thermotoga maritima MSB8 / DSM 3109 / ATCC 43589 [Comfort 2007]
- no substrate: 3-nitrophenyl-beta-D-galactopyranoside, 4-nitrophenyl-beta-D-galactopyranoside, 4-nitrophenyl-beta-D-galacturonide, 2-nitrophenyl-alpha-D-glucopyranoside, 2-nitrophenyl-beta-D-glucopyranoside, 4-nitrophenyl-alpha-L-fucopyranoside, 4-nitrophenyl-beta-D-fucopyranoside, 4-nitrophenyl-alpha-D-mannopyranoside, 4-nitrophenyl-beta-D-mannopyranoside, 4-nitrophenyl-2-(acetylamino)-2-deoxy-alpha-D-galactopyranoside, 4-nitrophenyl-2-(acetylamino)-2-deoxy-beta-D-galactopyranoside, and 2-nitrophenyl-2-(acetylamino)-2-deoxy-beta-D-galactopyranoside; Bifidobacterium breve, Bifidobacterium breve 203 [Zhao 2008]
- no substrate: galactomannan; Halalkalibacterium halodurans [Anggraeni 2008]
- not: related sphingolipids; Rattus norvegicus [Brady 1967]
- p-nitrophenyl-alpha-galactoside; Homo sapiens [Mapes 1973a]
- pectin and polygalacturonic acid are not measurably degraded; Acer pseudoplatanus [Keegstra 1970]
- shows no activity toward p-nitrophenyl-alpha-substituted hexoses such as D-glucose, D-mannose, L-rhamnose, or N-acetyl-D-galactosaminide, p-nitrophenyl-beta-substituted hexoses such as D-galactose, D-glucose, and D-mannose do not support catalysis, nor does the pentose p-nitrophenyl-beta-D-xylopyranoside; Saccharolobus solfataricus, Saccharolobus solfataricus P2 [Brouns 2006]
- slight preference for branched galactosyl residues over straight chain residues; Thermotoga neapolitana, Thermotoga neapolitana DSM Z5068 [Miller 2001]
- some evidence for a single enzyme with ceramide trihexosidase activity and 4-methylumbelliferyl-alpha-galactosidase activity; Homo sapiens [Rietra 1972]
- the enzyme also performs transglycosylation reactions with 4-nitrophenyl alpha-D-galactoside and methanol, ethanol or 1-propanol as acceptor; Bifidobacterium longum subsp. Longum, Bifidobacterium longum subsp. Longum JCM7052 [Sasaki 2021]
- under optimum pH conditions and high melibiose concentration of 40% w/v, the enzyme is able to form oligosaccharides with degree of polymerisation of 3 and more at higher concentration than with degree of polymerization 2, with a total yield of 20.5% w/w; Bifidobacterium bifidum [Goulas 2009]
- 1-azido-1-deoxy-beta-D-galactopyranoside + H2O -> ?; Bacteroides thetaiotaomicron [Okuyama 2009]
- 1-naphthyl alpha-D-galactoside + H2O -> 1-naphthol + D-galactose; Saccharomyces sp., Phanerodontia chrysosporium [Dey 1972, Brumer III 1999b]
- 2,4,6-trinitrophenyl 2-deoxy-2,2-difluoro-alpha-D-galactopyranoside + H2O -> 2',4',6'-trinitrophenol + 2-deoxy-2,2-difluoro-alpha-D-galactopyranose; Phanerodontia chrysosporium [Brumer III 1999b]
- 2,4-dinitrophenyl alpha-D-galactoside + H2O -> 2,4-dinitrophenol + alpha-D-galactose; Thermotoga maritima, Thermotoga maritima MSB8 / DSM 3109 / ATCC 43589 [Comfort 2007]
- 2,5-dinitrophenyl alpha-D-galactoside + H2O -> 2,5-dinitrophenol + alpha-D-galactose; Thermotoga maritima, Thermotoga maritima MSB8 / DSM 3109 / ATCC 43589 [Comfort 2007]
- 2-naphthyl alpha-D-galactoside + H2O -> 2-naphthol + D-glucose; Saccharomyces sp. [Dey 1972]
- 2-nitrophenyl alpha-D-galactopyranoside + H2O -> 2-nitrophenol + alpha-D-galactopyranose; Athelia rolfsii, Phaseolus vulgaris, Aspergillus ficuum, Aspergillus ficuum NRRL 3135 [Kaji 1972, Dhar 1994, Zapater 1990]
- 2-nitrophenyl alpha-D-galactopyranoside + H2O -> 2-nitrophenol + alpha-D-galactose; Phanerodontia chrysosporium [Brumer III 1999b]
- 2-nitrophenyl alpha-D-galactopyranoside + H2O -> 2-nitrophenol + D-galactopyranose (product: 16.5% of the activity with 4-nitrophenyl-alpha-D-galactopyranoside); Bifidobacterium breve, Bifidobacterium breve 203 [Zhao 2008]
- 2-nitrophenyl alpha-D-galactoside + H2O -> 2-nitrophenol + alpha-D-galactose; Thermotoga maritima, Thermotoga maritima MSB8 / DSM 3109 / ATCC 43589, Aspergillus terreus [Comfort 2007, Shankar 2009]
- 3,4-dimethylphenyl alpha-D-galactoside + H2O -> 3,4-dimethylphenol + alpha-D-galactose; Thermotoga maritima, Thermotoga maritima MSB8 / DSM 3109 / ATCC 43589 [Comfort 2007]
- 3-nitrophenyl alpha-D-galactopyranoside + H2O -> 3-nitrophenol + alpha-D-galactopyranose; Phaseolus vulgaris, Aspergillus ficuum, Aspergillus ficuum NRRL 3135 [Dhar 1994, Zapater 1990]
- 3-nitrophenyl alpha-D-galactoside + H2O -> 3-nitrophenol + alpha-D-galactose; Thermotoga maritima [Comfort 2007]
- 3-nitrophenyl-alpha-D-galactopyranoside + H2O -> 3-nitrophenol + D-galactopyranose (product: 5.6% of the activity with 4-nitrophenyl-alpha-D-galactopyranoside); Bifidobacterium breve, Bifidobacterium breve 203 [Zhao 2008]
- 4-bromophenyl alpha-D-galactoside + H2O -> 4-bromophenol + alpha-D-galactose; Thermotoga maritima [Comfort 2007]
- 4-methoxyphenyl alpha-D-galactoside + H2O -> 4-methoxyphenol + alpha-D-galactose; Thermotoga maritima [Comfort 2007]
- 4-methylumbelliferyl alpha-D-galactopyranoside + H2O -> 4-methylumbelliferone + alpha-D-galactopyranose; Homo sapiens [Citro 2016]
- 4-methylumbelliferyl alpha-D-galactoside + H2O -> 4-methylumbelliferone + alpha-D-galactose; Homo sapiens, Thermomyces lanuginosus, Thermomyces lanuginosus IMI 158749 [Ishii 2000, Puchart 2000, Chen 2000b, Sugawara 2009, Daitx 2012, Lukas 2013, Daitx 2015]
- 4-methylumbelliferyl alpha-D-galactoside + H2O -> 4-methylumbelliferone + D-galactose; Poterioochromonas malhamensis, Homo sapiens, Mus musculus [Dey 1981b, Dean 1979a, Lusis 1976, Kase 2000, Tsukimura 2011]
- 4-methylumbelliferyl alpha-D-galactoside + H2O -> alpha-D-galactose + 4-methylumbelliferone; Homo sapiens [Ishii 2004, Yasuda 2004]
- 4-methylumbelliferyl-alpha-D-galactopyranoside + H2O -> ?; Homo sapiens [Kusiak 1978a]
- 4-methylumbelliferyl-alpha-D-galactoside + H2O -> 4-methylumbelliferol + alpha-D-galactose; Homo sapiens, Yersinia pestis [Ishii 2007, Cao 2008]
- 4-nitrophenyl alpha-D-galactopyranoside + H2O -> 4-nitrophenol + alpha-D-galactopyranose; Athelia rolfsii, Phaseolus vulgaris, Corynebacterium murisepticum, Aspergillus ficuum, Aspergillus ficuum NRRL 3135, Pseudoalteromonas sp., Pseudoalteromonas sp. KMM701, Geobacillus stearothermophilus, Acinetobacter sp., Streptomyces coelicolor, Penicillium chrysogenum sp. 23, Debaryomyces hansenii, Debaryomyces hansenii UFV-1 [Kaji 1972, Dhar 1994, Nadkarni 1992, Zapater 1990, Bakunina 2014, Merceron 2012, E 2015, Solaiman 2018, Yakimova 2017, Baffa Junior 2018]
- 4-nitrophenyl alpha-D-galactopyranoside + H2O -> 4-nitrophenol + alpha-D-galactopyranose (best substrate); Sphingomonas sp., Sphingomonas sp. JB13 [Zhou 2012]
- 4-nitrophenyl alpha-D-galactopyranoside + H2O -> 4-nitrophenol + alpha-D-galactopyranose (highest activity); Pseudoalteromonas sp. [Balabanova 2010]
- 4-nitrophenyl alpha-D-galactopyranoside + H2O -> 4-nitrophenol + alpha-D-galactose; Penicillium canescens, Thermothielavioides terrestris, Thermothielavioides terrestris NRRL 8126, Phanerodontia chrysosporium, Thermomyces lanuginosus, Thermomyces lanuginosus CBS 395.62/b, Rhizomucor miehei, Rhizomucor miehei CAU432 [Sinitsyna 2008, Saad 2012, Brumer III 1999b, Rezessy-Szabo 2007b, Katrolia 2012]
- 4-nitrophenyl alpha-D-galactopyranoside + H2O -> 4-nitrophenol + D-galactopyranose; Thermotoga maritima, Thermotoga maritima DSM 3109 [Cobucci-Ponzano 2011]
- 4-nitrophenyl alpha-D-galactopyranoside + H2O -> 4-nitrophenol + D-galactopyranose (hydrolysis is accompanied by transglycosylation resulting in production of a mixture of (alpha1,2)-, (alpha1,3)-, and (alpha1,6)-4-nitrophenyl-digalactosides); Thermotoga maritima, Thermotoga maritima DSM 3109 [Bobrov 2013]
- 4-nitrophenyl alpha-D-galactoside + H2O -> 4-nitrophenol + alpha-D-galactose; Monascus pilosus, Cocos nucifera, Bacillus sp. (in: Bacteria), Micrococcus sp., Escherichia coli, Thermotoga maritima, Aspergillus terreus, Yersinia pestis, Tachigali multijuga, Aspergillus niger, Penicillium chrysogenum, Aspergillus niger M47, Penicillium chrysogenum LN33, Homo sapiens, Rhizopus sp. ACCC 30795, Bacteroides thetaiotaomicron, Acer pseudoplatanus, Saccharomyces cerevisiae, Saccharomyces cerevisiae BJ3505 [Wong 1986, Mujer 1984, Akiba 1976, Kawamura 1976, Comfort 2007, Shankar 2009, Cao 2008, Fialho 2008, Aleksieva 2010, Guce 2010, Cao 2009b, Okuyama 2009, Keegstra 1970, Alvarez-Cao 2019]
- 4-nitrophenyl alpha-D-galactoside + H2O -> 4-nitrophenol + D-galactose; Bifidobacterium bifidum [Goulas 2009]
- 4-nitrophenyl alpha-D-galactoside -> 4-nitrophenol + alpha-D-galactose; Bifidobacterium longum subsp. Longum, Bifidobacterium longum subsp. Longum JCM7052 [Sasaki 2021]
- 4-nitrophenyl alpha-D-glucopyranoside + H2O -> 4-nitrophenol + alpha-D-glucopyranose (100% activity); Diehliomyces microsporus [Yang 2015]
- 4-nitrophenyl alpha-D-glucopyranoside + H2O -> 4-nitrophenol + D-glucose; Penicillium griseoroseum [Falkoski 2006]
- 4-nitrophenyl alpha-D-xylopyranoside + H2O -> 4-nitrophenol + alpha-D-xylopyranose (9.64% activity relative to p-nitrophenyl alpha-D-galactopyranoside); Aspergillus terreus [Falkoski 2006]
- 4-nitrophenyl beta-D-galactopyranoside + H2O -> 4-nitrophenol + beta-D-galactopyranose (low activity); Pseudoalteromonas sp. [Balabanova 2010]
- 4-nitrophenyl-alpha-D-galactopyranoside + H2O -> 4-nitrophenol + alpha-D-galactopyranose; Aspergillus terreus, Flavobacterium sp., Citrobacter freundii, Bispora sp., Aspergillus nidulans, Saccharomyces cerevisiae, Rasamsonia emersonii, Lactobacillus acidophilus, Arabidopsis thaliana [Ferreira 2011, Zhou 2010, Chakladar 2011, Wang 2010, Nakai 2010, Fernandez-Leiro 2010b, Simila 2010, Fredslund 2011, Peters 2010]
- 4-nitrophenyl-alpha-D-galactopyranoside + H2O -> 4-nitrophenol + alpha-D-galactopyranose (activity measured in total fly homogenates, substrate concentration of 60 mM in citrate buffer); Phlebotomus papatasi [Jacobson 2007]
- 4-nitrophenyl-alpha-D-galactopyranoside + H2O -> 4-nitrophenol + D-galactopyranose; Saccharopolyspora erythraea, Fusarium sp., Fusarium sp. F75, Halalkalibacterium halodurans, Aspergillus oryzae, Bifidobacterium breve [Post 2005, Cao 2009a, Anggraeni 2008, Dhananjay 2008, Zhao 2008]
- 4-nitrophenyl-alpha-D-galactopyranoside + H2O -> 4-nitrophenol + D-galactopyranose (extracellular enzyme); Debaryomyces hansenii, Debaryomyces hansenii UFV-1 [Viana 2009]
- 4-nitrophenyl-alpha-D-galactopyranoside + H2O -> 4-nitrophenol + D-galactopyranose (intracellular enzyme); Debaryomyces hansenii, Debaryomyces hansenii UFV-1 [Viana 2009]
- 4-O-[4-O-(6-O-alpha-D-galactopyranosyl-beta-D-mannopyranosyl)-beta-D-mannpyranosyl]-beta-D-mannose + H2O -> alpha-D-galactopyranose + 4-O-[4-O-beta-D-mannopyranosyl-beta-D-mannpyranosyl]-beta-D-mannose; Thermus sp. T2, Helianthus annuus [Ishiguro 2001, Kim 2003]
- 4-O-[4-O[4-O-(6-O-alpha-D-galactopyranosyl-beta-D-mannopyranosyl)-beta-D-mannpyranosyl]beta-D-mannopyranosyl]-beta-D-mannose + H2O -> alpha-D-galactopyranose + 4-O-[4-O[4-O-beta-D-mannopyranosyl-beta-D-mannpyranosyl]beta-D-mannopyranosyl]-beta-D-mannose; Helianthus annuus [Kim 2003]
- 6(1)-alpha-D-galactosyl mannobiose + H2O -> ? (2.6% relative activity compared to p-nitrophenyl alpha-D-galactoside); Oryza sativa [Li 2007]
- 6(1)-alpha-D-galactosyl mannobiose + H2O -> ? (6.8% relative activity compared to p-nitrophenyl alpha-D-galactoside); Oryza sativa [Li 2007]
- 6(1)-alpha-D-galactosyl mannotriose + H2O -> ? (2.7% relative activity compared to p-nitrophenyl alpha-D-galactoside); Oryza sativa [Li 2007]
- 6(1)-alpha-D-galactosyl mannotriose + H2O -> ? (6.9% relative activity compared to p-nitrophenyl alpha-D-galactoside); Oryza sativa [Li 2007]
- 6(3),6(4)-di-alpha-D-galactosyl mannopentaose + H2O -> ? (0.5% relative activity compared to p-nitrophenyl alpha-D-galactoside); Oryza sativa [Li 2007]
- 6(3),6(4)-di-alpha-D-galactosyl mannopentaose + H2O -> ? (7.3% relative activity compared to p-nitrophenyl alpha-D-galactoside); Oryza sativa [Li 2007]
- 6-bromo-2-naphthyl alpha-D-galactoside + H2O -> 6-bromo-2-naphthol + D-galactose; Vicia faba, Phanerodontia chrysosporium [Dey 1972, Brumer III 1999b]
- 6-bromo-2-naphthyl-alpha-D-galactopyranoside + H2O -> 6-bromo-2-naphthol + D-galactose; Fusarium sp., Fusarium sp. F75 [Cao 2009a]
- alpha-D-Gal-(1->3)-L-Ara + H2O -> alpha-D-galactose + L-arabinose (the enzyme preferentially cleaves alpha-D-Gal-(1->3)-L-Ara rather than beta-L-Arap-(1->3)-L-Ara in 3-O-alpha-D-galactosyl-alpha-L-arabinofuranosidase-releasing disaccharides); Bifidobacterium longum subsp. Longum, Bifidobacterium longum subsp. Longum JCM7052 [Sasaki 2021]
- alpha-D-galactopyranosyl-(1-6)-O-beta-D-mannopyranosyl-(1-4)-D-mannopyranosyl-(1-4)-D-mannopyranose + H2O -> alpha-D-galactose + beta-D-mannopyranosyl-(1-4)-D-mannopyranosyl-(1-4)-D-mannopyranose; Oryza sativa [Kim 2002]
- alpha-D-galactosyl fluoride + H2O -> D-galactose + fluoride; Phanerodontia chrysosporium [Brumer III 1999b]
- arabinogalactan + H2O -> ? (alpha-galactosidase 1); Carica papaya [Soh 2006]
- arabinogalactan + H2O -> ? (alpha-galactosidase 2); Carica papaya [Soh 2006]
- arabinogalactan + H2O -> ? (alpha-galactosidase 3); Carica papaya [Soh 2006]
- beet molasse + H2O -> ?; Saccharomyces cerevisiae, Saccharomyces cerevisiae BJ3505 [Alvarez-Cao 2019]
- beta-naphthyl alpha-D-galactoside + H2O -> beta-naphthol + alpha-D-galactose; Thermotoga maritima [Comfort 2007]
- blood group B liner trisaccharide + H2O -> ?; Bifidobacterium longum subsp. Longum, Bifidobacterium longum subsp. Longum JCM7052 [Sasaki 2021]
- carboxymethylcellulose + H2O -> ? (very slow degradation); Acer pseudoplatanus [Keegstra 1970]
- carob galactomannan + H2O -> ?; Rasamsonia emersonii [Simila 2010]
- cellobiose + phenyl alpha-D-galactoside -> ?; Coffea sp. [Dey 1972]
- ceramide trihexoside + H2O -> ?; Homo sapiens [Kusiak 1978a, Mae Wan Ho 1973, Poulos 1978]
- cottonseed meal + H2O -> ?; Sphingomonas sp., Sphingomonas sp. JB13 [Zhou 2012]

References:
[Kusiak 1978a] Kusiak, J.W.; Quirk, J.M.; Brady, R.O. Ceramide trihexosidase from human placenta (1978), Methods Enzymol., 50, 533-537.
[Brady 1967] Brady, R.O.; Gal, A.E.; Bradley, R.M.; Martensson, E. The metabolism of ceramide trihexosides. I. Purification and properties of an enzyme that cleaves the terminal galactose molecule of galactosylgalactosylglucosylceramide (1967), J. Biol. Chem., 242, 1021-1026.
[Mapes 1973a] Mapes, C.A.; Suelter, C.H.; Sweeley, C.C. Isolation and characterization of ceramide trihexosidases (form A) from human plasma (1973), J. Biol. Chem., 248, 2471-2479.
[Mae Wan Ho 1973] Mae Wan Ho Hydrolysis of ceramide trihexoside by a specific alpha-galactosidase from human liver (1973), Biochem. J., 133, 1-10.
[Mapes 1972] Mapes, C.A.; Sweeley, C.C. Substrate specificity of ceramide trihexosidase (1972), FEBS Lett., 25, 279-281.
[Rietra 1972] Rietra, P.J.G.M.; Tager, J.M.; Borst, P. Detection and properties of an acid alpha-galactosidase (ceramidetrihexosidase) in normal human urine (1972), Biochim. Biophys. Acta, 279, 436-445.
[Poulos 1978] Poulos, A.; Beckman, K. Trihexosylceramide alpha-galactosidase of human leucocytes (1978), Clin. Chim. Acta, 89, 35-45.
[Dey 1972] Dey, P.M.; Pridham, J.B. Biochemistry of alpha-galactosidases (1972), Adv. Enzymol. Relat. Areas Mol. Biol., 36, 91-130.
[Wong 1986] Wong, H.C.; Hu, C.A.; Yeh, H.L.; Su, W.; Lu, H.C.; Lin, C.F. Production, purification and characterization of alpha-galactosidase from Monascus pilosus (1986), Appl. Environ. Microbiol., 52, 1147-152.
[Mujer 1984] Mujer, C.V.; Ramirez, D.A.; Mendoza, E.M.T. Coconut alpha-D-galactosidase isoenzymes: isolation, purification and characterization (1984), Phytochemistry, 23, 1251-1254.
[Dey 1981b] Dey, P.M.; Kaus, H. alpha-Galactosidase of Proterioochromonas malhamensis (1981), Phytochemistry, 20, 45-48.
[Dean 1979a] Dean, K.J.; Sweeley, C.C. Studies on human liver alpha-galactosidase. I Purification of alpha-Galactosidas A and its enzymatic properties with glycolipid and oligosaccharide substrates (1979), J. Biol. Chem., 254, 9994-10000.
[Akiba 1976] Akiba, T.; Horikoshi, K. Properties of alpha-galactosidases of alkalophilic bacteria (1976), Agric. Biol. Chem., 40, 1851-1855.
[Lusis 1976] Lusis, A.J.; Paigen, K. Properties of mouse alpha-galactosidase (1976), Biochim. Biophys. Acta, 437, 487-497.
[Kawamura 1976] Kawamura, S.; Kasai, T.; Tanusi, S. Purification ans properties of alpha-galactosidase from Escherichia coli subsp. communior IAM 1272 (1976), Agric. Biol. Chem., 40, 641-648.
[Kaji 1972] Kaji, A.; Yoshihara, O. Purification and properties of alpha-galactosidasr produced by Corticium rolfsii (1972), Agric. Biol. Chem., 36, 1335-1342.
[Dhar 1994] Dhar, M.; Mitra, M.; Hata, J.; Butnariu, O.; Smith, D. Purification and characterization of Phaseolus vulgaris alpha-D-galactosidasr isozymes (1994), Biochem. Mol. Biol. Int., 34, 1055-1062.
[Nadkarni 1992] Nadkarni, M.A.; Nair, C.K.K.; Pandey, N.V.; Pradhan, D.S. Characterization of alpha-galactosidase from Corynebacterium muresepticum and mechanism of its induction (1992), J. Gen. Appl. Microbiol., 38, 23-34.
[Zapater 1990] Zapater, I.G.; Ullah, A.H.J.; Wodzinsky, R.J. Extracellular alpha-galactosidase (e.c. 3.2.1.22) from Aspergillus ficuum NRRL 3135 purification and characterization (1990), Prep. Biochem., 20, 263-296.
[Ishiguro 2001] Ishiguro, M.; Kaneko, S.; Kuno, A.; Koyama, Y.; Yoshida, S.; Park, G.G.; Sakakibara, Y.; Kusakabe, I.; Kobayashi, H. Purification and characterization of the recombinant Thermus sp. strain T2 alpha-galactosidase expressed in Escherichia coli (2001), Appl. Environ. Microbiol., 67, 1601-1606.
[Ishii 2000] Ishii, S.; Suzuki, Y.; Fan, J.Q. Role of Ser-65 in the activity of alpha-galactosidase A: characterization of a point mutation (S65T) detected in a patient with Fabry disease (2000), Arch. Biochem. Biophys., 377, 228-233.
[Kase 2000] Kase, R.; Bierfreund, U.; Klein, A.; Kolter, T.; Utsumi, K.; Itoh, K.; Sandhoff, K.; Sakuraba, H. Characterization of two alpha-galactosidase mutants (Q279E and R301Q) found in an atypical variant of fabry disease (2000), Biochim. Biophys. Acta, 1501, 227-235.
[Puchart 2000] Puchart, V.; Vrsanska, M.; Bhat, M.K.; Biely, P. Purification and characterization of alpha-galactosidase from a thermophilic fungus Thermomyces lanuginosus (2000), Biochim. Biophys. Acta, 1524, 27-37.
[Kim 2003] Kim, W.D.; Kaneko, S.; Park, G.G.; Tanaka, H.; Kusakabe, I.; Kobayashi, H. Purification and characterization of alpha-galactosidase from sunflower seeds (2003), Biotechnol. Lett., 25, 353-358.
[King 2002] King, M.R.; White, B.A.; Blaschek, H.P.; Chassy, B.M.; Mackie, R.I.; Cann, I.K.O. Purification and characterization of a thermostable alpha-galactosidase from Thermoanaerobacterium polysaccharolyticum (2002), J. Agric. Food Chem., 50, 5676-5682.
[Miller 2001] Miller, E.S.; Parker, K.N.; Liebl, W.; Lam, D.; Callem, W.; Snead, M.A.; mathur, E.J.; Short, J.M.; Kelly, R.M. alpha-D-Galactosidases from Thermotoga species (2001), Methods Enzymol., 330, 246-260.
[Kim 2002] Kim, W.D.; Kobayashi, O.; Kaneko, S.; Sakakibara, Y.; Park, G.G.; Kusakabe, I.; Tanaka, H.; Kobayashi, H. alpha-Galactosidase from cultured rice (Oryza sativa L. var. Nipponbare) cells (2002), Phytochemistry, 61, 621-630.
[Chen 2000b] Chen, Y.; Jin, M.; Egborge, T.; Coppola, G.; Andre, J.; Calhoun, D.H. Expression and characterization of glycosylated and catalytically active recombinant human alpha-galactosidase A produced in Pichia pastoris (2000), Protein Expr. Purif., 20, 472-484.
[Post 2005] Post, D.A.; Luebke, V.E. Purification, cloning, and properties of alpha-galactosidase from Saccharopolyspora erythraea and its use as a reporter system (2005), Appl. Microbiol. Biotechnol., 67, 91-96.
[Ishii 2004] Ishii, S.; Yoshioka, H.; Mannen, K.; Kulkarni, A.B.; Fan, J.Q. Transgenic mouse expressing human mutant alpha-galactosidase A in an endogenous enzyme deficient background: a biochemical animal model for studying active-site specific chaperone therapy for Fabry disease (2004), Biochim. Biophys. Acta, 1690, 250-257.
[Soh 2006] Soh, C.P.; Ali, Z.M.; Lazan, H. Characterisation of an alpha-galactosidase with potential relevance to ripening related texture changes (2006), Phytochemistry, 67, 242-254.
[Yasuda 2004] Yasuda, K.; Chang, H.H.; Wu, H.L.; Ishii, S.; Fan, J.Q. Efficient and rapid purification of recombinant human alpha-galactosidase A by affinity column chromatography (2004), Protein Expr. Purif., 37, 499-506.
[Ishii 2007] Ishii, S.; Chang, H.H.; Kawasaki, K.; Yasuda, K.; Wu, H.L.; Garman, S.C.; Fan, J.Q. Mutant alpha-galactosidase A enzymes identified in Fabry disease patients with residual enzyme activity: biochemical characterization and restoration of normal intracellular processing by 1-deoxygalactonojirimycin (2007), Biochem. J., 406, 285-295.
[Comfort 2007] Comfort, D.A.; Bobrov, K.S.; Ivanen, D.R.; Shabalin, K.A.; Harris, J.M.; Kulminskaya, A.A.; Brumer, H.; Kelly, R.M. Biochemical analysis of Thermotoga maritima GH36 alpha-galactosidase (TmGalA) confirms the mechanistic commonality of clan GH-D glycoside hydrolases (2007), Biochemistry, 46, 3319-3330.
[Li 2007] Li, S.; Kim, W.D.; Kaneko, S.; Prema, P.A.; Nakajima, M.; Kobayashi, H. Expression of rice (Oryza sativa L. var. Nipponbare) alpha-galactosidase genes in Escherichia coli and characterization (2007), Biosci. Biotechnol. Biochem., 71, 520-526.
[Cao 2007] Cao, Y.; Yang, P.; Shi, P.; Wang, Y.; Luo, H.; Meng, K.; Zhang, Z.; Wu, N.; Yao, B.; Fan, Y. Purification and characterization of a novel protease-resistant alpha-galactosidase from Rhizopus sp. F78 ACCC 30795 (2007), Enzyme Microb. Technol., 41, 835-841.
[Jacobson 2007] Jacobson, R.L.; Studentsky, L.; Schlein, Y. Glycolytic and chitinolytic activities of Phlebotomus papatasi (Diptera: Psychodidae) from diverse ecological habitats (2007), Folia Parasitol., 54, 301-309.
[Falkoski 2006] Falkoski, D.L.; Guimaraes, V.M.; Callegari, C.M.; Reis, A.P.; de Barros, E.G.; de Rezende, S.T. Processing of soybean products by semipurified plant and microbial alpha-galactosidases (2006), J. Agric. Food Chem., 54, 10184-10190.
[Brouns 2006] Brouns, S.J.; Smits, N.; Wu, H.; Snijders, A.P; Wright, P.C.; de Vos, W.M.; van der Oost, J. Identification of a novel alpha-galactosidase from the hyperthermophilic archaeon Sulfolobus solfataricus. (2006), J. Bacteriol., 188, 2392-2399.
[Holt 2008] Holt, S.M.; Teresi, J.M.; Cote, G.L. Influence of alternansucrase-derived oligosaccharides and other carbohydrates on alpha-galactosidase and alpha-glucosidase activity in Bifidobacterium adolescentis (2008), Lett. Appl. Microbiol., 46, 73-79.
[Gote 2006] Gote, M.M.; Khan, M.I.; Gokhale, D.V.; Bastawde, K.B.; Khire, J.M. Purification, characterization and substrate specificity of thermostable alpha-galactosidase from Bacillus stearothermophilus (NCIM-5146) (2006), Process Biochem., 41, 1311-1317.
[Shankar 2009] Shankar, S.K.; Dhananjay, S.K.; Mulimani, V.H. Purification and characterization of thermostable alpha-galactosidase from Aspergillus terreus (GR) (2009), Appl. Biochem. Biotechnol., 152, 275-285.
[Goulas 2009] Goulas, T.; Goulas, A.; Tzortzis, G.; Gibson, G.R. A novel alpha-galactosidase from Bifidobacterium bifidum with transgalactosylating properties: gene molecular cloning and heterologous expression (2009), Appl. Microbiol. Biotechnol., 82, 471-477.
[Cao 2009a] Cao, Y.; Wang, Y.; Meng, K.; Bai, Y.; Shi, P.; Luo, H.; Yang, P.; Zhou, Z.; Zhang, Z.; Yao, B. A novel protease-resistant alpha-galactosidase with high hydrolytic activity from Gibberella sp. F75: gene cloning, expression, and enzymatic characterization (2009), Appl. Microbiol. Biotechnol., 83, 875-884.
[Sinitsyna 2008] Sinitsyna, O.A.; Fedorova, E.A.; Vakar, I.M.; Kondratieva, E.G.; Rozhkova, A.M.; Sokolova, L.M.; Bubnova, T.M.; Okunev, O.N.; Chulkin, A.M.; Vinetsky, Y.P.; Sinitsyn, A.P. Isolation and characterization of extracellular alpha-galactosidases from Penicillium canescens (2008), Biochemistry (Moscow), 73, 97-106.
[Cao 2008] Cao, Y.; Huang, H.; Meng, K.; Yang, P.; Shi, P.; Wang, Y.; Luo, H.; Zhang, Z.; Wu, N.; Yao, B. Cloning and functional expression of an alpha-galactosidase from Yersinia pestis biovar Microtus str. 91001 (2008), Biosci. Biotechnol. Biochem., 72, 2203-2205.
[Anggraeni 2008] Anggraeni, A.A.; Sakka, M.; Kimura, T.; Ratanakhaokchai, K.; Kitaoka, M.; Sakka, K. Characterization of Bacillus halodurans alpha-galactosidase Mel4A encoded by the mel4A gene (BH2228) (2008), Biosci. Biotechnol. Biochem., 72, 2459-2462.
[Dhananjay 2008] Dhananjay, S.K.; Mulimani, V.H. Purification of alpha-galactosidase and invertase by three-phase partitioning from crude extract of Aspergillus oryzae (2008), Biotechnol. Lett., 30, 1565-1569.
[Zhao 2008] Zhao, H.; Lu, L.; Xiao, M.; Wang, Q.; Lu, Y.; Liu, C.; Wang, P.; Kumagai, H.; Yamamoto, K. Cloning and characterization of a novel alpha-galactosidase from Bifidobacterium breve 203 capable of synthesizing Gal-alpha-1,4 linkage (2008), FEMS Microbiol. Lett., 285, 278-283.
[Viana 2009] Viana, P.A.; de Rezende, S.T.; Passos, F.M.; Oliveira, J.S.; Teixeira, K.N.; Santos, A.M.; Bemquerer, M.P.; Rosa, J.C.; Santoro, M.M.; Guimaraes, V.M. Debaryomyces hansenii UFV-1 intracellular alpha-galactosidase characterization and comparative studies with the extracellular enzyme (2009), J. Agric. Food Chem., 57, 2515-2522.
[Sugawara 2009] Sugawara, K.; Tajima, Y.; Kawashima, I.; Tsukimura, T.; Saito, S.; Ohno, K.; Iwamoto, K.; Kobayashi, T.; Itoh, K.; Sakuraba, H. Molecular interaction of imino sugars with human alpha-galactosidase: Insight into the mechanism of complex formation and pharmacological chaperone action in Fabry disease (2009), Mol. Genet. Metab., 96, 233-238.
[Fialho 2008] Fialho, L.d.S.; Guimaraes, V.M.; Callegari, C.M.; Reis, A.P.; Barbosa, D.S.; Borges, E.E.; Moreira, M.A.; de Rezende, S.T. Characterization and biotechnological application of an acid alpha-galactosidase from Tachigali multijuga Benth. seeds (2008), Phytochemistry, 69, 2579-2585.
[Aleksieva 2010] Aleksieva, P.; Tchorbanov, B.; Nacheva, L. High-yield production of alpha-galactosidase excreted from Penicillium chrysogenum and Aspergillus niger (2010), Biotechnol. Biotechnol. Equip., 24, 1620-1623.
[Guce 2010] Guce, A.I.; Clark, N.E.; Salgado, E.N.; Ivanen, D.R.; Kulminskaya, A.A.; Brumer, H.; Garman, S.C. Catalytic mechanism of human alpha-galactosidase (2010), J. Biol. Chem., 285, 3625-3632.
[Cao 2009b] Cao, Y.; Wang, Y.; Luo, H.; Shi, P.; Meng, K.; Zhou, Z.; Zhang, Z.; Yao, B. Molecular cloning and expression of a novel protease-resistant GH-36 alpha-galactosidase from Rhizopus sp. F78 ACCC 30795 (2009), J. Microbiol. Biotechnol., 19, 1295-1300.
[Okuyama 2009] Okuyama, M.; Kitamura, M.; Hondoh, H.; Kang, M.S.; Mori, H.; Kimura, A.; Tanaka, I.; Yao, M. Catalytic mechanism of retaining alpha-galactosidase belonging to glycoside hydrolase family 97 (2009), J. Mol. Biol., 392, 1232-1241.
[Balabanova 2010] Balabanova, L.A.; Bakunina, I.Y.; Nedashkovskaya, O.I.; Makarenkova, I.D.; Zaporozhets, T.S.; Besednova, N.N.; Zvyagintseva, T.N.; Rasskazov, V.A. Molecular characterization and therapeutic potential of a marine bacterium Pseudoalteromonas sp. KMM 701 alpha-galactosidase (2010), Mar. Biotechnol., 12, 111-120.
[Ferreira 2011] Ferreira, J.G.; Reis, A.P.; Guimaraes, V.M.; Falkoski, D.L.; Fialho, L.d.a..S.; de Rezende, S.T. Purification and characterization of Aspergillus terreus alpha-galactosidases and their use for hydrolysis of soymilk oligosaccharides (2011), Appl. Biochem. Biotechnol., 164, 1111-1125.
[Zhou 2010] Zhou, J.; Shi, P.; Huang, H.; Cao, Y.; Meng, K.; Yang, P.; Zhang, R.; Chen, X.; Yao, B. A new beta-galactosidase from symbiotic Flavobacterium sp. TN17 reveals four residues essential for beta-galactosidase activity of gastrointestinal bacteria (2010), Appl. Microbiol. Biotechnol., 88, 1297-1309.
[Chakladar 2011] Chakladar, S.; Cheng, L.; Choi, M.; Liu, J.; Bennet, A.J. Mechanistic evaluation of MelA alpha-galactosidase from Citrobacter freundii: a family 4 glycosyl hydrolase in which oxidation is rate-limiting (2011), Biochemistry, 50, 4298-4308.
[Wang 2010] Wang, H.; Luo, H.; Li, J.; Bai, Y.; Huang, H.; Shi, P.; Fan, Y.; Yao, B. An alpha-galactosidase from an acidophilic Bispora sp. MEY-1 strain acts synergistically with beta-mannanase (2010), Biores. Technol., 101, 8376-8382.
[Nakai 2010] Nakai, H.; Baumann, M.J.; Petersen, B.O.; Westphal, Y.; Hachem, M.A.; Dilokpimol, A.; Duus, J.?.; Schols, H.A.; Svensson, B. Aspergillus nidulans alpha-galactosidase of glycoside hydrolase family 36 catalyses the formation of alpha-galacto-oligosaccharides by transglycosylation (2010), FEBS J., 277, 3538-3551.
[Fernandez-Leiro 2010b] Fernandez-Leiro, R.; Pereira-Rodriguez, A.; Cerdan, M.E.; Becerra, M.; Sanz-Aparicio, J. Structural analysis of Saccharomyces cerevisiae alpha-galactosidase and its complexes with natural substrates reveals new insights into substrate specificity of GH27 glycosidases (2010), J. Biol. Chem., 285, 28020-28033.
[Simila 2010] Simila, J.; Gernig, A.; Murray, P.; Fernandes, S.; Tuohy, M.G. Cloning and expression of a thermostable alpha-galactosidase from the thermophilic fungus Talaromyces emersonii in the methylotrophic yeast Pichia pastoris (2010), J. Microbiol. Biotechnol., 20, 1653-1663.
[Fredslund 2011] Fredslund, F.; Hachem, M.A.; Larsen, R.J.; S?rensen, P.G.; Coutinho, P.M.; Lo Leggio, L.; Svensson, B. Crystal structure of alpha-galactosidase from Lactobacillus acidophilus NCFM: insight into tetramer formation and substrate binding (2011), J. Mol. Biol., 412, 466-480.
[Tsukimura 2011] Tsukimura, T.; Chiba, Y.; Ohno, K.; Saito, S.; Tajima, Y.; Sakuraba, H. Molecular mechanism for stabilization of a mutant alpha-galactosidase A involving M51I amino acid substitution by imino sugars (2011), Mol. Genet. Metab., 103, 26-32.
[Peters 2010] Peters, S.; Egert, A.; Stieger, B.; Keller, F. Functional identification of Arabidopsis ATSIP2 (At3g57520) as an alkaline alpha-galactosidase with a substrate specificity for raffinose and an apparent sink-specific expression pattern (2010), Plant Cell Physiol., 51, 1815-1819.
[Daitx 2012] Daitx, V.V.; Mezzalira, J.; Goldim, M.P.; Coelho, J.C. Comparison between alpha-galactosidase A activity in blood samples collected on filter paper, leukocytes and plasma (2012), Clin. Biochem., 45, 1233-1238.
[Bakunina 2014] Bakunina, I.Y.; Balabanova, L.A.; Golotin, V.A.; Slepchenko, L.V.; Isakov, V.V.; Rasskazov, V.A. Stereochemical course of hydrolytic reaction catalyzed by alpha-galactosidase from cold adaptable marine bacterium of genus Pseudoalteromonas (2014), Front. Chem., 2, 89.
[Zhou 2012] Zhou, J.; Dong, Y.; Li, J.; Zhang, R.; Tang, X.; Mu, Y.; Xu, B.; Wu, Q.; Huang, Z. Cloning, heterologous expression, and characterization of novel protease-resistant alpha-galactosidase from new Sphingomonas strain (2012), J. Microbiol. Biotechnol., 22, 1532-1539.
[Lukas 2013] Lukas, J.; Giese, A.K.; Markoff, A.; Grittner, U.; Kolodny, E.; Mascher, H.; Lackner, K.J.; Meyer, W.; Wree, P.; Saviouk, V.; Rolfs, A. Functional characterisation of alpha-galactosidase a mutations as a basis for a new classification system in Fabry disease (2013), PLoS Genet., 9, e1003632.
[Merceron 2012] Merceron, R.; Foucault, M.; Haser, R.; Mattes, R.; Watzlawick, H.; Gouet, P. The molecular mechanism of thermostable beta-galactosidases AgaA and AgaB explained by X-ray crystallography and mutational studies (2012), J. Biol. Chem., 287, 39642-39652.
[Keegstra 1970] Keegstra, K.; Albersheim, P. The Involvement of glycosidases in the cell wall metabolism of suspension-cultured Acer pseudoplatanus cells (1970), Plant Physiol., 45, 675-678.
[Saad 2012] Saad, R.R.; Fawzi, E.M. Purification and characterization of a thermostable alpha-galactosidase from Thielavia terrestris NRRL 8126 in solid state fermentation (2012), Acta Biol. Hung., 63, 138-150 .
[Brumer III 1999b] Brumer III, H.; Sims, P.; Sinnott, M. Lignocellulose degradation by Phanerochaete chrysosporium Purification and characterization of the main alpha-galactosidase (1999), Biochem. J., 339, 43-53 .
[Rezessy-Szabo 2007b] Rezessy-Szabo, J.M.; Nguyen, Q.D.; Hoschke, A.; Braet, C.; Hajos, G.; Claeyssens, M. A novel thermostable alpha-galactosidase from the thermophilic fungus Thermomyces lanuginosus CBS 395.62/b purification and characterization (2007), Biochim. Biophys. Acta, 1770, 55-62 .
[Katrolia 2012] Katrolia, P.; Jia, H.; Yan, Q.; Song, S.; Jiang, Z.; Xu, H. Characterization of a protease-resistant alpha-galactosidase from the thermophilic fungus Rhizomucor miehei and its application in removal of raffinose family oligosaccharides (2012), Biores. Technol., 110, 578-586 .
[Bobrov 2013] Bobrov, K.; Borisova, A.; Eneyskaya, E.; Ivanen, D.; Shabalin, K.; Kulminskaya, A.; Rychkov, G. Improvement of the efficiency of transglycosylation catalyzed by alpha-galactosidase from Thermotoga maritima by protein engineering (2013), Biochemistry, 78, 1112-1123 .
[Cobucci-Ponzano 2011] Cobucci-Ponzano, B.; Zorzetti, C.; Strazzulli, A.; Carillo, S.; Bedini, E.; Corsaro, M.; Comfort, D.; Kelly, R.; Rossi, M.; Moracci, M. A novel alpha-D-galactosynthase from Thermotoga maritima converts beta-D-galactopyranosyl azide to alpha-galacto-oligosaccharides (2011), Glycobiology, 21, 448-456 .
[E 2015] E, S.; Potumarthi, R.; A, N.; Mangamoori, L. Purification and characterisation of intracellular alpha-galactosidases from Acinetobacter sp. (2015), 3 Biotech, 5, 925-932 .
[Yang 2015] Yang, D.; Tian, G.; Du, F.; Zhao, Y.; Zhao, L.; Wang, H.; Ng, T.B. A fungal alpha-galactosidase from Pseudobalsamia microspora capable of degrading raffinose family oligosaccharides (2015), Appl. Biochem. Biotechnol., 176, 2157-2169 .
[Solaiman 2018] Solaiman, D.; Ashby, R.; Aneja, K.; Crocker, N.; Liu, Y. Galacto-oligosaccharide hydrolysis by genetically-engineered alpha-galactosidase-producing Pseudomonas chlororaphis strains (2018), Biocatal. Agricult. Biotechnol., 13, 213-218 .
[Yakimova 2017] Yakimova, B.; Tchorbanov, B.; Stoineva, I. Alpha-galactosidase and invertase from Penicillium chrysogenum sp.23 Purification, characteristics and hydrolysis of raffinose (2017), Bulg. Chem. Commun., 49, 101-106 .
[Daitx 2015] Daitx, V.V.; Mezzalira, J.; Moraes, V.d.a. .C.; Breier, A.C.; Ce, J.; Coelho, J.C. Comparing the alpha-galactosidase A biochemical properties from healthy individuals and Fabry disease patients (2015), Clin. Chim. Acta, 445, 60-64 .
[Baffa Junior 2018] Baffa Junior, J.; Viana, P.; de Rezende, S.; Soares, N.; Guimaraes, V. Immobilization of an alpha-galactosidase from Debaryomyces hansenni UFV-1 in cellulose film and its application in oligosaccharides hydrolysis (2018), Food Bioprod. Process., 111, 30-36 .
[Alvarez-Cao 2019] Alvarez-Cao, M.E.; Cerdan, M.E.; Gonzalez-Siso, M.I.; Becerra, M. Bioconversion of beet molasses to alpha-galactosidase and ethanol (2019), Front. Microbiol., 10, 405 .
[Citro 2016] Citro, V.; Pena-Garcia, J.; den-Haan, H.; Perez-Sanchez, H.; Del Prete, R.; Liguori, L.; Cimmaruta, C.; Lukas, J.; Cubellis, M.V.; Andreotti, G. Identification of an allosteric binding site on human lysosomal alpha-galactosidase opens the way to new pharmacological chaperones for Fabry disease (2016), PLoS ONE, 11, e0165463 .
[Sasaki 2021] Sasaki, Y.; Uchimura, Y.; Kitahara, K.; Fujita, K. Characterization of a GH36 alph-D-galactosidase associated with assimilation of gum arabic in Bifidobacterium longum subsp. longum JCM7052 (2021), J. Appl. Glycosci., 68, 47-52 .